An enzyme class
Reactions measured:
- L-threo-3-Methylaspartate <-> L-Glutamate

EC 5.4.99.1, methylaspartate mutase (SABIO-RK enzyme)
Other names: L-threo-3-methylaspartate carboxy-aminomethylmutase; glutamate mutase; glutamic mutase; glutamic isomerase; glutamic acid mutase; glutamic acid isomerase; methylaspartic acid mutase; beta-methylaspartate-glutamate mutase; glutamate isomerase
Class: Isomerases > Intramolecular transferases (mutases) > Transferring other groups